Glycylpeptide N-tetradecanoyltransferase (gene NMT1, UniProt Q32LK5, BMDBP01079)

Organism: Bos taurus
Type: enzyme
General function: Involved in glycylpeptide N-tetradecanoyltransferase ac
Specific function: Adds a myristoyl group to the N-terminal glycine residue of certain cellular proteins.

Associated metabolites:
Tetradecanoyl-CoA